Quisqualic Acid
Homo sapiens, Comparative Toxicogenomics Database, MeSH D016318

Interactions in context:
- [3-cyano-N-(1,3-diphenyl-1H-pyrazol-5-yl)benzamide binds to GRM5 protein] promotes the reaction [Quisqualic Acid binds to and results in increased activity of GRM5 protein] (PMID 15608073)
